(1S)-Hydroxy-(2S)-glutathionyl-1,2-dihydronaphthalene (cpd10489) in ModelSEED biochemistry

formula C20H24N3O7S, charge -1, mass 450.0; SMILES [NH3+][C@@H](CCC(=O)N[C@@H](CS[C@H]1C=Cc2ccccc2[C@@H]1O)C(=O)NCC(=O)[O-])C(=O)[O-]; InChIKey HBBDHJOSZGOTBV-XSWJXKHESA-M

KEGG C14792

Formed in:
- GSH + (1S,2R)-Naphthalene epoxide <=> (1S)-Hydroxy-(2S)-glutathionyl-1,2-dihydronaphthalene (rxn04811, EC 2.5.1.18)
- (1S)-Hydroxy-(2S)-N-acetyl-L-cysteinyl-1,2-dihydronaphthalene => (1S)-Hydroxy-(2S)-glutathionyl-1,2-dihydronaphthalene (rxn04815)